Caption: Schematic diagram of curcumin encapsulated in hydrogel for central nervous system injury.
Paper: Strategies for Biomaterial-Based Spinal Cord Injury Repair via the TLR4-NF-κB Signaling Pathway. Bin Lv, et al. Front Bioeng Biotechnol. 2021;9:813169. PMC9116428, F3
Pathway figure: Strategies for Biomaterial-Based Spinal Cord Injury Repair via the TLR4-NFKB Signaling Pathway
